Organism: Histophilus somni (strain 2336) (Haemophilus somnus)

Sub-pathway: GMP from XMP (L-Gln route)
Step 1 of 1: GMP synthase [glutamine-hydrolyzing], gene guaA (HSM_0746), UniProt B0USI5, EC 6.3.5.2
  XMP + L-glutamine + ATP + H2O = GMP + L-glutamate + AMP + diphosphate + 2 H(+) [RHEA:11680]
  Function: Catalyzes the synthesis of GMP from XMP.
  Evidence for the pathway: by sequence model

Pathway: GMP biosynthesis (purine metabolism) in Histophilus somni (strain 2336) (Haemophilus somnus).
